MNXR105452: EC:6.2.1.3

Reaction: (2E)-hexadecenoyl-CoA (MNXM1104633) + diphosphate (MNXM11) + AMP (MNXM728294) = (9Z)-hexadecenoate (MNXM1107900) + ATP (MNXM3) + CoA (MNXM727276)
Mass and charge balanced.
Compounds:
- (2E)-hexadecenoyl-CoA (MNXM1104633; chebi:61526), C37H60N7O17P3S, charge -4, SMILES CCCCCCCCCCCCC/C=C/C(=O)SCCNC(=O)CCNC(=O)[C@H](O)C(C)(C)COP(=O)([O-])OP(=O)([O-])OC[C@H]1O[C@@H](N2C=NC3=C2N=CN=C3N)[C@H](O)[C@@H]1OP(=O)([O-])[O-]
- diphosphate (MNXM11; chebi:33019), HO7P2, charge -3, SMILES [H]OP(=O)([O-])OP(=O)([O-])[O-]
- AMP (MNXM728294; chebi:456215), C10H12N5O7P, charge -2, SMILES NC1=NC=NC2=C1N=CN2[C@@H]1O[C@H](COP(=O)([O-])[O-])[C@@H](O)[C@H]1O
- (9Z)-hexadecenoate (MNXM1107900; chebi:32372), C16H29O2, charge -1, SMILES CCCCCC/C=C\CCCCCCCC(=O)[O-]
- ATP (MNXM3; chebi:30616), C10H12N5O13P3, charge -4, SMILES NC1=NC=NC2=C1N=CN2[C@@H]1O[C@H](COP(=O)([O-])OP(=O)([O-])OP(=O)([O-])[O-])[C@@H](O)[C@H]1O
- CoA (MNXM727276; chebi:57287), C21H32N7O16P3S, charge -4, SMILES CC(C)(COP(=O)([O-])OP(=O)([O-])OC[C@H]1O[C@@H](N2C=NC3=C2N=CN=C3N)[C@H](O)[C@@H]1OP(=O)([O-])[O-])[C@@H](O)C(=O)NCCC(=O)NCCS
EC numbers: 6.2.1.3 (long-chain-fatty-acid--CoA ligase)

The same reaction in each source database:
- BiGG r1251 (EC:6.2.1.3): AMP C10H12N5O7P + Diphosphate + Trans-Hexadec-2-enoyl-CoA = Coenzyme A + ATP C10H12N5O13P3 + Hexadecenoate (n-C16:1)
- BiGG r1252 (EC:6.2.1.3): AMP C10H12N5O7P + Trans-Hexadec-2-enoyl-CoA + Diphosphate = ATP C10H12N5O13P3 + Coenzyme A + Hexadecenoate (n-C16:1)
- VMH r1251: ATP + Coenzyme A + Hexadecenoate (n-C16:1) => AMP + Diphosphate + trans-Hexadec-2-enoyl-CoA
- VMH r1252: ATP + Coenzyme A + Hexadecenoate (n-C16:1) => AMP + Diphosphate + trans-Hexadec-2-enoyl-CoA
